Operon: yihUTS
Species: Escherichia coli K-12 MG1655
Database: RegulonDB 14.5
Location: 4070515-4073571, reverse strand
Promoter sequences: the transcription start is the capital letter

Genes in order:
1. yihU (b3882): 3-sulfolactaldehyde reductase
2. yihT (b3881): 6-deoxy-6-sulfofructose-1-phosphate aldolase
3. yihS (b3880): sulfoquinovose isomerase

Transcription units:
- yihU, yihT, yihS, from promoter yihUp1 (sigma70), start -15 from yihU, sequence aatacgatcaaaaacagacaagcaaagcatgtcataaatgacaaaaagtgacataactgtAttcaggagagggttatggca. Weak evidence, PMID 29453395.
- yihU, yihT, yihS, from promoter yihUp2 (sigma70), start -25 from yihU, sequence ataaattacaaatacgatcaaaaacagacaagcaaagcatgtcataaatgacaaaaagtgAcataactgtattcaggagag. Weak evidence.
- yihU, yihT, yihS, from promoter yihUp3 (sigma70), start -35 from yihU, sequence ttttttgacgataaattacaaatacgatcaaaaacagacaagcaaagcatgtcataaatgAcaaaaagtgacataactgta. Weak evidence.
- yihU, yihT, yihS, from promoter yihUp4 (sigma70), start -63 from yihU, sequence caattgtttaaaaagtgacggctgtcaattttttgacgataaattacaaatacgatcaaaAacagacaagcaaagcatgtc. Weak evidence.
- yihU, yihT, yihS, from promoter yihUp5 (sigma70), start -92 from yihU, sequence attttgggatgcgttcattttaatttcaccaattgtttaaaaagtgacggctgtcaatttTttgacgataaattacaaata; repressed by CsqR. Weak evidence, PMID 30372406.
